Organism: Homo sapiens
Source: UniProt keyword, keyword

Members (2375):
- 2, ABRA, ABT1, ACAD8, ACSS2, ACTL6A, ACTL6B, ACTR5, ACTR6, ACTR8, ACTRT1, ADIRF, ADNP, ADNP2, AEBP1, AEBP2, AFF3, AFF4, AGO1, AGO2, AHDC1, AHR, AHRR, AIRE, AJUBA, AKAP8, AKAP8L, AKIRIN2, AKNA, ALKBH1, ALKBH4, ALX1, ALX3, ALX4, AMBRA1, ANP32A, APBB1, APEX1, AR, ARGFX, ARGLU1, ARHGAP22, ARHGAP35, ARID1A, ARID1B, ARID2, ARID3A, ARID3B, ARID3C, ARID4A
- ARID4B, ARID5A, ARID5B, ARNT, ARNT2, ARRB1, ARX, ASCC1, ASCC2, ASCL1, ASCL3, ASCL4, ASCL5, ASF1A, ASF1B, ASH1L, ASH2L, ASXL1, ASXL2, ASXL3, ATAD2, ATF1, ATF2, ATF3, ATF4, ATF5, ATF6, ATF6B, ATF7, ATF7IP, ATF7IP2, ATMIN, ATN1, ATOH1, ATOH7, ATOH8, ATP1B4, ATRX, ATXN1, ATXN1L, ATXN3, ATXN3L, ATXN7, ATXN7L3, AUTS2, BACH1, BACH2, BAHD1, BANP, BARHL1
- BARHL2, BARX1, BARX2, BATF, BATF2, BATF3, BAZ1A, BAZ1B, BAZ2A, BAZ2B, BBX, BCAS3, BCL11A, BCL11B, BCL3, BCL6, BCL9L, BCLAF1, BCOR, BCORL1, BDP1, BEND3, BEND5, BEND6, BHLHA15, BHLHA9, BHLHE22, BHLHE23, BHLHE40, BHLHE41, BIRC2, BIRC5, BMAL1, BMAL2, BMI1, BNC1, BNC2, BPTF, BRCA1, BRD2, BRD3, BRD4, BRD7, BRD8, BRD9, BRDT, BRF1, BRF2, BRMS1, BRMS1L
- BRPF1, BRWD1, BSX, BTBD18, BTF3, BTG2, BTK, BUD23, BUD31, BZW1, C1D, C1QBP, CALCOCO1, CAMTA1, CAMTA2, CARF, CARM1, CASP8AP2, CASZ1, CAVIN1, CAVIN4, CBFA2T2, CBFA2T3, CBX2, CBX3, CBX4, CBX6, CBX7, CBX8, CC2D1A, CC2D1B, CCAR1, CCAR2, CCDC59, CCDC85B, CCNC, CCND1, CCND3, CCNH, CCNK, CCNL1, CCNL2, CCNT1, CCNT2, CDC5L, CDC73, CDCA7, CDCA7L, CDK2AP1, CDK7
- CDK8, CDK9, CDKN2A, CDX1, CDX2, CDX4, CDYL, CEBPA, CEBPB, CEBPD, CEBPE, CEBPG, CEBPZ, CENPU, CGGBP1, CHCHD3, CHD1, CHD2, CHD3, CHD4, CHD5, CHD6, CHD7, CHD8, CHD9, CHEK2, CHMP1A, CHTOP, CHURC1, CIART, CIC, CIDEA, CIDEC, CIITA, CIPC, CIR1, CITED1, CITED2, CITED4, CLOCK, CNBP, CNOT1, CNOT10, CNOT11, CNOT2, CNOT3, CNOT6, CNOT6L, CNOT7, CNOT8
- CNOT9, COMMD1, COMMD10, COMMD2, COMMD3, COMMD4, COMMD5, COMMD6, COMMD7, COMMD8, COMMD9, COPRS, CPHXL, CPNE1, CREB1, CREB3, CREB3L1, CREB3L2, CREB3L3, CREB3L4, CREB5, CREBBP, CREBL2, CREBRF, CREBZF, CREM, CRTC1, CRTC2, CRTC3, CRX, CRY1, CRY2, CSNK2A1, CSNK2A2, CSRNP1, CSRNP2, CSRNP3, CSRP3, CTBP1, CTBP2, CTCF, CTCFL, CTNNB1, CTNND1, CTNND2, CTR9, CUX1, CUX2, CXXC1, DACH1
- DACH2, DAPK3, DAXX, DBP, DCAF1, DCANP1, DDIT3, DDX1, DDX11, DDX17, DDX3X, DDX5, DDX54, DEAF1, DEDD, DEDD2, DENND4A, DEPDC1, DHX36, DHX9, DLX1, DLX2, DLX3, DLX5, DMAP1, DMBX1, DMRT1, DMRT2, DMRT3, DMRTA1, DMRTB1, DMRTC1, DMRTC2, DMTF1, DNAJC17, DNAJC2, DNMT1, DNTTIP1, DNTTIP2, DPF1, DPF2, DPF3, DPPA2, DPPA4, DPRX, DPY30, DR1, DRAP1, DRGX, DUX1
- DUX4, DUX4L2, DUX4L3, DUX4L4, DUX4L5, DUX4L6, DUX4L7, DUX4L9, DUXA, DYNLL1, DYRK1A, E2F1, E2F2, E2F3, E2F4, E2F5, E2F6, E2F7, E2F8, E4F1, EAF1, EAF2, EBF1, EBF2, EBF3, EBF4, ECD, EDF1, EDRF1, EED, EEF1A1, EEF1D, EFCAB6, EGR1, EGR2, EGR3, EGR4, EHF, EID1, EID2, EID2B, EID3, EIF2AK2, ELF1, ELF2, ELF3, ELF4, ELF5, ELK1, ELK3
- ELK4, ELL, ELL2, ELL3, ELOA, ELOA2, ELOB, ELOC, EMSY, ENO1, ENY2, EOMES, EP300, EPAS1, EPC1, EPC2, ERBB2, ERBB4, ERCC2, ERCC3, ERCC6, ERF, ERFL, ERG, ERN1, ERN2, ESF1, ESR1, ESR2, ESRRA, ESRRB, ESRRG, ESX1, ETS1, ETS2, ETV1, ETV3, ETV3L, ETV4, ETV6, ETV7, EWSR1, EYA1, EYA2, EYA3, EYA4, EZH1, EZH2, FAM120B, FAM170A
- FASLG, FERD3L, FEV, FEZF1, FEZF2, FGFR1, FHIT, FHL2, FHL3, FIGLA, FIZ1, FLI1, FLII, FLYWCH1, FOSL2, FOXA1, FOXA2, FOXA3, FOXB1, FOXB2, FOXC1, FOXC2, FOXD1, FOXD2, FOXD3, FOXD4, FOXD4L1, FOXD4L4, FOXD4L5, FOXD4L6, FOXE1, FOXE3, FOXF1, FOXF2, FOXG1, FOXH1, FOXI1, FOXI2, FOXI3, FOXJ1, FOXJ2, FOXJ3, FOXK1, FOXK2, FOXL1, FOXL2, FOXM1, FOXN1, FOXN2, FOXN3
- FOXN4, FOXO1, FOXO3, FOXO3B, FOXO4, FOXO6, FOXP1, FOXP2, FOXP3, FOXP4, FOXQ1, FOXR1, FOXR2, FOXS1, FRYL, FSBP, FSTL3, FUBP1, FUBP3, FUNDC2, GABPA, GABPB1, GABPB2, GATA1, GATA2, GATA3, GATA4, GATA5, GATA6, GATAD2A, GATAD2B, GBX1, GBX2, GCM1, GCM2, GFI1, GFI1B, GLI1, GLI2, GLI3, GLIS1, GLIS2, GLIS3, GMEB1, GMEB2, GON4L, GPATCH3, GPBP1, GPBP1L1, GPS2
- GRHL1, GRHL2, GRHL3, GSDMD, GSX1, GSX2, GTF2A1, GTF2A1L, GTF2A2, GTF2B, GTF2E1, GTF2E2, GTF2F1, GTF2F2, GTF2H1, GTF2H2, GTF2H2C, GTF2H3, GTF2H4, GTF2H5, GTF2I, GTF2IRD1, GTF2IRD2, GTF2IRD2B, GTF3A, GZF1, H1-9P, HABP4, HACE1, HAND1, HAND2, HBP1, HDAC1, HDAC11, HDAC2, HDAC3, HDAC4, HDAC5, HDAC6, HDAC7, HDAC8, HDAC9, HDGF, HEATR1, HELLS, HELT, HELZ2, HES1, HES2, HES3
- HES4, HES5, HES6, HES7, HESX1, HEXIM1, HEXIM2, HEY1, HEY2, HEYL, HHEX, HIC1, HIC2, HIF1A, HIF1AN, HIF3A, HINFP, HINT1, HIP1, HIPK1, HIPK2, HIPK3, HIRA, HIVEP1, HIVEP2, HIVEP3, HLF, HLX, HMBOX1, HMG20A, HMG20B, HMGA1, HMGA2, HMGB2, HMGB3, HMGN5, HMX1, HMX2, HMX3, HNF1A, HNF1B, HNF4A, HNF4G, HNRNPD, HNRNPDL, HNRNPK, HNRNPU, HNRNPUL1, HOMEZ, HOPX
- HOXA1, HOXA10, HOXA11, HOXA13, HOXA2, HOXA3, HOXA4, HOXA5, HOXA6, HOXA7, HOXA9, HOXB1, HOXB13, HOXB2, HOXB3, HOXB4, HOXB5, HOXB6, HOXB7, HOXB8, HOXB9, HOXC10, HOXC11, HOXC12, HOXC13, HOXC4, HOXC5, HOXC6, HOXC8, HOXC9, HOXD1, HOXD10, HOXD11, HOXD12, HOXD13, HOXD3, HOXD4, HOXD8, HOXD9, HR, HSF1, HSF2, HSF4, HSF5, HSFX2, HSFX3, HSFX4, HSFY2, HSPA8, HTATSF1
- ICE1, ICE2, ID1, ID2, ID3, ID4, IER5, IFI16, IFI27, IFT57, IGHMBP2, IKBKG, IKZF1, IKZF2, IKZF3, IKZF4, IKZF5, IL16, ILF2, ILF3, ING2, ING3, ING5, INO80B, INO80C, INO80D, INO80E, INSM1, INSM2, IRAK1BP1, IRF1, IRF2, IRF2BP1, IRF2BP2, IRF3, IRF4, IRF5, IRF6, IRF7, IRF8, IRF9, IRX3, ISL1, ISX, ITGB1BP1, ITGB3BP, IWS1, JADE1, JARID2, JAZF1
- JDP2, JMJD1C, JMJD6, JPH2, JUN, JUNB, JUND, KANK1, KANK2, KAT2A, KAT2B, KAT5, KAT6A, KAT6B, KAT7, KAT8, KCNIP3, KCTD1, KCTD19, KDM1A, KDM1B, KDM2A, KDM2B, KDM3A, KDM3B, KDM4A, KDM4B, KDM4C, KDM4D, KDM4E, KDM4F, KDM5A, KDM5B, KDM5C, KDM5D, KDM7A, KDM8, KHDRBS1, KHDRBS2, KHDRBS3, KHSRP, KLF1, KLF10, KLF11, KLF12, KLF13, KLF14, KLF15, KLF16, KLF17
- KLF2, KLF3, KLF4, KLF5, KLF6, KLF7, KLF8, KLF9, KLHL31, KMT2A, KMT2B, KMT2C, KMT2D, KMT2E, KMT5A, KMT5B, KMT5C, L3MBTL1, L3MBTL2, L3MBTL3, L3MBTL4, LARP7, LBH, LBX1, LBX2, LCOR, LCORL, LEF1, LEO1, LHX1, LHX2, LHX3, LHX4, LHX5, LHX6, LHX8, LIMD1, LIN54, LINC-PINT, LITAF, LMCD1, LMO3, LMO4, LMX1A, LMX1B, LOXL2, LPIN1, LPIN2, LPXN, LRIF1
- LRPPRC, LRRFIP1, LTF, LYAR, LYL1, MACC1, MAD2L2, MAF, MAF1, MAFA, MAFB, MAFF, MAFG, MAFIP, MAFK, MAGEA1, MAGEA2B, MAGEL2, MAK, MAML1, MAML2, MAML3, MAMLD1, MAMSTR, MAP2K6, MAP3K7, MAP3K9, MAPK1, MAPK11, MAPK12, MAPK13, MAPK14, MAX, MAZ, MBD1, MBD2, MBD3, MBD3L1, MBD3L3, MBD3L4, MBTD1, MCIDAS, MCRS1, MCTS1, MDFIC, MEAF6, MECOM, MECP2, MED1, MED10
- MED11, MED12, MED12L, MED13, MED13L, MED14, MED15, MED16, MED17, MED18, MED19, MED20, MED21, MED22, MED23, MED24, MED25, MED26, MED27, MED28, MED29, MED30, MED31, MED4, MED6, MED7, MED8, MED9, MEF2A, MEF2B, MEF2C, MEF2D, MEIOSIN, MEIS2, MEN1, MEOX1, MEOX2, MESP1, MESP2, MGA, MIDEAS, MIER1, MIER2, MIER3, MITF, MIXL1, MLLT1, MLLT10, MLLT3, MLX
- MLXIP, MLXIPL, MMS19, MN1, MNAT1, MNDA, MNT, MNX1, MORF4L1, MORF4L2, MOV10, MPHOSPH8, MRGBP, MRTFA, MRTFB, MSC, MSGN1, MSL3, MSL3B, MSX1, MSX2, MT-RNR1, MTA1, MTERF1, MTERF2, MTERF3, MTF1, MTRES1, MXD1, MXD3, MXD4, MXI1, MYB, MYBBP1A, MYBL1, MYBL2, MYC, MYCBP, MYCN, MYF5, MYNN, MYOCD, MYOD1, MYOG, MYPOP, MYRF, MYSM1, MYT1, MYT1L, MZF1
- NAA15, NAB1, NAB2, NACA, NACC1, NACC2, NANOG, NANOGP1, NANOGP8, NAT14, NCOA1, NCOA2, NCOA3, NCOA4, NCOA5, NCOA6, NCOA7, NCOR1, NCOR2, NDN, NELFA, NELFB, NELFCD, NELFE, NEUROD1, NEUROD2, NEUROD4, NEUROD6, NEUROG1, NEUROG2, NEUROG3, NEXMIF, NFAT5, NFATC1, NFATC2, NFATC3, NFATC4, NFE2, NFE2L1, NFE2L2, NFE2L3, NFE4, NFIA, NFIB, NFIC, NFIL3, NFILZ, NFIX, NFKB1, NFKB2
- NFKBIZ, NFRKB, NFX1, NFYA, NFYB, NFYC, NHLH1, NHLH2, NIPBL, NKAP, NKAPL, NKRF, NKX2-1, NKX2-2, NKX2-3, NKX2-6, NKX3-1, NKX3-2, NKX6-1, NKX6-3, NLK, NLRP3, NME2, NOBOX, NOC2L, NOL11, NONO, NOTCH1, NOTCH2, NOTCH3, NOTCH4, NOTO, NPAS1, NPAS2, NPAS3, NPAS4, NPAT, NR0B1, NR0B2, NR1D1, NR1D2, NR1H2, NR1H3, NR1H4, NR1I2, NR1I3, NR2C1, NR2C2, NR2E1, NR2E3
- NR2F1, NR2F2, NR2F6, NR3C1, NR3C2, NR4A1, NR4A2, NR4A3, NR5A1, NR5A2, NR6A1, NRBF2, NRF1, NRIP1, NRIP2, NRL, NSD1, NSD2, NSD3, NUPR1, NUPR2, OLIG1, OLIG2, OLIG3, ONECUT1, ONECUT2, ONECUT3, OSR1, OTP, OVOL1, OVOL2, OVOL3, PA2G4, PADI4, PAF1, PAGE4, PAGR1, PARP1, PARP14, PARP15, PATZ1, PAWR, PAX1, PAX2, PAX3, PAX4, PAX5, PAX6, PAX7, PAX8
- PAX9, PAXBP1, PAXIP1, PBRM1, PBX1, PBX2, PBX3, PBX4, PCBD1, PCGF1, PCGF2, PCGF3, PCGF5, PCGF6, PDPK1, PDX1, PER1, PER2, PER3, PERM1, PGR, PHB2, PHF1, PHF10, PHF11, PHF12, PHF19, PHF2, PHF20, PHF21A, PHF5A, PHF6, PHF8, PHOX2A, PHOX2B, PIAS1, PIAS2, PIAS3, PIAS4, PIH1D1, PIR, PITHD1, PITX1, PITX3, PKN1, PKN2, PKNOX1, PLAG1, PLAGL1, PLAGL2
- PMF1, PML, PNN, PNRC1, PNRC2, POU1F1, POU2AF1, POU2AF2, POU2AF3, POU2F1, POU2F2, POU2F3, POU3F1, POU3F2, POU3F3, POU3F4, POU4F1, POU4F2, POU4F3, POU5F1, POU5F1B, POU5F2, POU6F1, POU6F2, PPARA, PPARD, PPARG, PPARGC1A, PPARGC1B, PPHLN1, PPP1R13L, PPP1R8, PPRC1, PQBP1, PRAME, PRDM1, PRDM10, PRDM11, PRDM12, PRDM13, PRDM14, PRDM15, PRDM16, PRDM2, PRDM4, PRDM5, PRDM6, PRDM8, PRDM9, PREB
- PRKAA1, PRKAA2, PRKCB, PRKN, PRMT5, PRMT6, PRMT7, PROX1, PROX2, PRR13, PSIP1, PSPC1, PTF1A, PTOV1, PTPN14, PTPRN, PUF60, PURA, PURB, PWP1, PWWP2A, PWWP2B, QRICH1, RAD21, RALY, RARA, RARB, RARG, RASL11A, RAX, RAX2, RB1, RB1CC1, RBAK, RBBP4, RBBP5, RBBP7, RBL1, RBL2, RBM14, RBM15B, RBM23, RBM39, RBPJ, RBPJL, RBPMS, RCBTB1, RCOR1, RCOR2, RCOR3
- REL, RELA, RELB, RERE, REST, RFC1, RFX1, RFX2, RFX3, RFX4, RFX5, RFX6, RFX7, RFX8, RFXANK, RHOXF1, RING1, RIOX1, RIOX2, RIPPLY1, RIPPLY3, RLF, RLIM, RNF10, RNF14, RNF2, RNF4, RORA, RORB, RORC, RPAP2, RPRD1B, RPS3, RREB1, RRN3, RRP1B, RRP8, RSC1A1, RSF1, RTF1, RTRAF, RUNX1, RUNX1T1, RUNX2, RUNX3, RUVBL1, RUVBL2, RXRA, RXRB, RXRG
- RYBP, SAFB, SAFB2, SALL1, SALL2, SALL3, SALL4, SAMD11, SAMD4B, SAP130, SAP18, SAP25, SAP30, SAP30BP, SAP30L, SARNP, SARS1, SATB1, SATB2, SBNO2, SCAF4, SCAF8, SCAI, SCMH1, SCML1, SCML2, SCML4, SCRT1, SCRT2, SCX, SCYL1, SEBOX, SEC14L2, SERTAD1, SERTAD2, SERTAD3, SETD1A, SETD1B, SETD2, SETD5, SETD7, SETDB1, SETSIP, SF1, SFMBT1, SFPQ, SFR1, SFSWAP, SGF29, SHOX
- SIM1, SIM2, SIN3A, SIN3B, SIRT1, SIRT2, SIRT7, SIX1, SIX3, SIX4, SIX5, SKIC8, SKOR1, SKOR2, SLC2A4RG, SLC30A9, SLIRP, SLTM, SMAD1, SMAD2, SMAD3, SMAD4, SMAD5, SMAD6, SMAD7, SMAD9, SMARCA1, SMARCA2, SMARCA4, SMARCB1, SMARCC1, SMARCC2, SMARCD2, SMARCD3, SMCR8, SMYD1, SMYD2, SNAI2, SNAI3, SNAPC1, SNAPC2, SNAPC3, SNAPC4, SNAPC5, SND1, SNF8, SNW1, SOHLH1, SOHLH2, SOX1
- SOX10, SOX11, SOX12, SOX13, SOX14, SOX15, SOX17, SOX18, SOX2, SOX21, SOX3, SOX30, SOX4, SOX5, SOX6, SOX7, SOX8, SOX9, SP1, SP100, SP110, SP2, SP3, SP4, SP5, SP6, SP7, SP8, SP9, SPATA24, SPDEF, SPEN, SPI1, SPIB, SPIC, SPINDOC, SPTY2D1, SPZ1, SRA1, SRCAP, SREBF1, SREBF2, SRF, SRFBP1, SRRT, SRY, SS18, SS18L1, SSBP3, SSRP1
- SSX1, SSX2, SSX3, SSX4, SSX5, SSX6P, SSX7, SSX8P, SSX9P, ST18, STAT1, STAT2, STAT3, STAT4, STAT5A, STAT5B, STAT6, STOX1, STRA8, SUB1, SUDS3, SUPT16H, SUPT3H, SUPT4H1, SUPT5H, SUPT7L, SUV39H1, SUV39H2, SUZ12, TADA1, TADA2A, TADA2B, TADA3, TAF1, TAF10, TAF11, TAF12, TAF13, TAF1A, TAF1B, TAF1C, TAF1D, TAF1L, TAF2, TAF3, TAF4, TAF4B, TAF5, TAF5L, TAF6
- TAF6L, TAF7, TAF7L, TAF8, TAF9, TAF9B, TAL1, TAL2, TARDBP, TASOR, TBL1X, TBL1XR1, TBL1Y, TBP, TBPL1, TBPL2, TBR1, TBX1, TBX10, TBX15, TBX18, TBX19, TBX2, TBX20, TBX21, TBX22, TBX3, TBX4, TBX5, TBX6, TBXT, TCEA1, TCEA2, TCEA3, TCEAL1, TCEAL2, TCEAL3, TCEAL4, TCEAL5, TCEAL6, TCEAL7, TCEAL8, TCEAL9, TCERG1, TCF12, TCF15, TCF19, TCF20, TCF21, TCF24
- TCF25, TCF3, TCF4, TCF7, TCF7L1, TCF7L2, TCFL5, TCP10L, TDG, TEAD1, TEAD2, TEAD3, TEAD4, TEF, TEFM, TENM1, TENM2, TERF2IP, TET1, TEX13A, TFAM, TFAP2A, TFAP2B, TFAP2C, TFAP2D, TFAP2E, TFAP4, TFB1M, TFB2M, TFCP2, TFCP2L1, TFDP1, TFDP2, TFDP3, TFE3, TFEB, TFEC, TFPT, TGIF1, TGIF2, TGIF2LX, TGIF2LY, TGS1, THAP1, THAP11, THAP5, THAP7, THOC1, THRA, THRAP3
- THRB, THRSP, TIMELESS, TLE1, TLE2, TLE3, TLE4, TLE5, TLE6, TLX2, TMF1, TNIP2, TOX, TOX2, TOX3, TOX4, TP53, TP53BP1, TP53INP1, TP53INP2, TP63, TP73, TPRX1, TPRX2, TPRXL, TRAF7, TRERF1, TRIB3, TRIM22, TRIM24, TRIM27, TRIM28, TRIM33, TRIP4, TRIP6, TRNP1, TRPS1, TRRAP, TSC22D1, TSC22D4, TSHZ1, TSHZ2, TSHZ3, TSPYL2, TTF1, TTF2, TWIST1, TWIST2, TXK, TXLNG
- TXN, TXNIP, UBE2L3, UBP1, UBTF, UCHL5, UHRF1, UIMC1, UNCX, URI1, USF1, USF2, USP16, USP21, USP22, UTF1, UTP15, UTP4, UXT, VAX1, VAX2, VDR, VEZF1, VGLL1, VGLL2, VGLL3, VGLL4, VIPAS39, VOPP1, VPS25, VPS36, VPS72, VRTN, VSX1, VSX2, WAC, WASL, WDR43, WDR5, WDR75, WDR82, WT1, WTIP, WWC1, WWC2, WWC3, WWTR1, XBP1, XPC, XRCC5
- XRCC6, XRN2, YAF2, YAP1, YBX1, YBX3, YEATS4, YLPM1, YY1, YY1AP1, YY2, ZBED1, ZBED2, ZBED4, ZBED6, ZBTB1, ZBTB10, ZBTB11, ZBTB12, ZBTB14, ZBTB16, ZBTB17, ZBTB18, ZBTB2, ZBTB20, ZBTB21, ZBTB22, ZBTB24, ZBTB25, ZBTB26, ZBTB3, ZBTB32, ZBTB33, ZBTB34, ZBTB37, ZBTB38, ZBTB39, ZBTB4, ZBTB40, ZBTB41, ZBTB42, ZBTB43, ZBTB44, ZBTB45, ZBTB46, ZBTB47, ZBTB48, ZBTB49, ZBTB5, ZBTB6
- ZBTB7A, ZBTB7B, ZBTB8A, ZBTB8B, ZBTB9, ZC3H12A, ZC3H4, ZC3H8, ZCCHC12, ZEB1, ZEB2, ZFAT, ZFHX2, ZFHX3, ZFHX4, ZFP1, ZFP14, ZFP2, ZFP28, ZFP3, ZFP30, ZFP37, ZFP41, ZFP42, ZFP57, ZFP62, ZFP64, ZFP69, ZFP69B, ZFP82, ZFP90, ZFP92, ZFPM1, ZFPM2, ZFX, ZFY, ZGLP1, ZGPAT, ZHX1, ZHX2, ZHX3, ZIC1, ZIC2, ZIC3, ZIK1, ZIM2, ZIM3, ZKSCAN1, ZKSCAN2, ZKSCAN3
- ZKSCAN4, ZKSCAN5, ZKSCAN7, ZKSCAN8, ZMIZ1, ZMIZ2, ZMYM2, ZMYM5, ZMYND11, ZMYND15, ZMYND8, ZNF10, ZNF100, ZNF101, ZNF107, ZNF112, ZNF114, ZNF117, ZNF12, ZNF121, ZNF124, ZNF131, ZNF132, ZNF133, ZNF134, ZNF135, ZNF136, ZNF137P, ZNF138, ZNF14, ZNF140, ZNF141, ZNF142, ZNF143, ZNF148, ZNF154, ZNF155, ZNF157, ZNF16, ZNF160, ZNF165, ZNF169, ZNF17, ZNF174, ZNF175, ZNF177, ZNF18, ZNF180, ZNF181, ZNF182
- ZNF184, ZNF189, ZNF19, ZNF195, ZNF197, ZNF2, ZNF20, ZNF200, ZNF202, ZNF205, ZNF208, ZNF211, ZNF212, ZNF213, ZNF214, ZNF215, ZNF217, ZNF219, ZNF22, ZNF221, ZNF222, ZNF223, ZNF224, ZNF225, ZNF226, ZNF227, ZNF229, ZNF23, ZNF230, ZNF232, ZNF233, ZNF234, ZNF235, ZNF236, ZNF239, ZNF24, ZNF248, ZNF25, ZNF250, ZNF251, ZNF253, ZNF254, ZNF256, ZNF257, ZNF26, ZNF260, ZNF263, ZNF264, ZNF266, ZNF267
- ZNF268, ZNF273, ZNF274, ZNF275, ZNF276, ZNF277, ZNF28, ZNF280A, ZNF280B, ZNF280C, ZNF280D, ZNF281, ZNF282, ZNF283, ZNF284, ZNF285, ZNF286A, ZNF286B, ZNF287, ZNF292, ZNF296, ZNF3, ZNF30, ZNF300, ZNF302, ZNF304, ZNF311, ZNF316, ZNF317, ZNF318, ZNF319, ZNF32, ZNF320, ZNF322, ZNF324, ZNF324B, ZNF326, ZNF329, ZNF331, ZNF333, ZNF334, ZNF335, ZNF337, ZNF33A, ZNF33B, ZNF34, ZNF341, ZNF343, ZNF345, ZNF347
- ZNF35, ZNF350, ZNF354A, ZNF354B, ZNF354C, ZNF355P, ZNF358, ZNF362, ZNF366, ZNF367, ZNF37A, ZNF382, ZNF383, ZNF384, ZNF385A, ZNF391, ZNF394, ZNF395, ZNF396, ZNF397, ZNF398, ZNF404, ZNF407, ZNF408, ZNF41, ZNF410, ZNF414, ZNF415, ZNF416, ZNF417, ZNF418, ZNF419, ZNF420, ZNF423, ZNF425, ZNF426, ZNF429, ZNF43, ZNF430, ZNF431, ZNF432, ZNF433, ZNF436, ZNF438, ZNF439, ZNF44, ZNF440, ZNF441, ZNF442, ZNF443
- ZNF444, ZNF445, ZNF446, ZNF449, ZNF45, ZNF451, ZNF454, ZNF460, ZNF461, ZNF462, ZNF467, ZNF468, ZNF469, ZNF470, ZNF471, ZNF479, ZNF48, ZNF480, ZNF483, ZNF484, ZNF485, ZNF486, ZNF487, ZNF488, ZNF490, ZNF491, ZNF492, ZNF493, ZNF496, ZNF497, ZNF500, ZNF501, ZNF502, ZNF503, ZNF506, ZNF507, ZNF510, ZNF511, ZNF512, ZNF512B, ZNF513, ZNF514, ZNF516, ZNF517, ZNF518A, ZNF518B, ZNF519, ZNF521, ZNF524, ZNF525
- ZNF526, ZNF527, ZNF528, ZNF529, ZNF530, ZNF532, ZNF534, ZNF536, ZNF540, ZNF541, ZNF542P, ZNF543, ZNF544, ZNF546, ZNF547, ZNF548, ZNF549, ZNF550, ZNF551, ZNF552, ZNF554, ZNF555, ZNF556, ZNF557, ZNF558, ZNF559, ZNF560, ZNF561, ZNF562, ZNF563, ZNF564, ZNF565, ZNF566, ZNF567, ZNF568, ZNF569, ZNF57, ZNF570, ZNF571, ZNF572, ZNF573, ZNF574, ZNF575, ZNF576, ZNF577, ZNF578, ZNF579, ZNF580, ZNF581, ZNF582
- ZNF583, ZNF584, ZNF585A, ZNF585B, ZNF586, ZNF587, ZNF592, ZNF593, ZNF594, ZNF595, ZNF596, ZNF597, ZNF599, ZNF600, ZNF605, ZNF606, ZNF607, ZNF608, ZNF609, ZNF610, ZNF611, ZNF613, ZNF614, ZNF615, ZNF616, ZNF618, ZNF619, ZNF620, ZNF621, ZNF623, ZNF624, ZNF625, ZNF626, ZNF627, ZNF628, ZNF629, ZNF630, ZNF638, ZNF639, ZNF641, ZNF644, ZNF646, ZNF648, ZNF649, ZNF652, ZNF653, ZNF654, ZNF655, ZNF658, ZNF658B
- ZNF66, ZNF660, ZNF662, ZNF664, ZNF665, ZNF667, ZNF668, ZNF669, ZNF670, ZNF671, ZNF672, ZNF674, ZNF675, ZNF676, ZNF677, ZNF678, ZNF679, ZNF680, ZNF681, ZNF682, ZNF683, ZNF684, ZNF687, ZNF688, ZNF689, ZNF69, ZNF692, ZNF696, ZNF697, ZNF699, ZNF7, ZNF70, ZNF700, ZNF701, ZNF702P, ZNF703, ZNF704, ZNF705A, ZNF705B, ZNF705D, ZNF705EP, ZNF705G, ZNF707, ZNF708, ZNF709, ZNF71, ZNF710, ZNF711, ZNF713, ZNF714
- ZNF716, ZNF717, ZNF718, ZNF721, ZNF722, ZNF723, ZNF724, ZNF726, ZNF727, ZNF729, ZNF730, ZNF732, ZNF735, ZNF736, ZNF737, ZNF738, ZNF74, ZNF740, ZNF746, ZNF749, ZNF750, ZNF75A, ZNF75CP, ZNF75D, ZNF76, ZNF761, ZNF763, ZNF764, ZNF765, ZNF766, ZNF768, ZNF77, ZNF770, ZNF771, ZNF772, ZNF773, ZNF774, ZNF775, ZNF776, ZNF777, ZNF778, ZNF780A, ZNF780B, ZNF781, ZNF782, ZNF783, ZNF784, ZNF785, ZNF786, ZNF787
- ZNF789, ZNF79, ZNF790, ZNF791, ZNF792, ZNF793, ZNF799, ZNF8, ZNF80, ZNF800, ZNF805, ZNF81, ZNF813, ZNF816, ZNF818P, ZNF821, ZNF823, ZNF826P, ZNF827, ZNF829, ZNF83, ZNF835, ZNF836, ZNF837, ZNF84, ZNF840P, ZNF841, ZNF844, ZNF845, ZNF846, ZNF85, ZNF850, ZNF860, ZNF862, ZNF865, ZNF875, ZNF876P, ZNF878, ZNF879, ZNF883, ZNF888, ZNF891, ZNF90, ZNF91, ZNF92, ZNF93, ZNF98, ZNF99, ZSCAN1, ZSCAN10
- ZSCAN12, ZSCAN16, ZSCAN18, ZSCAN2, ZSCAN20, ZSCAN21, ZSCAN22, ZSCAN23, ZSCAN25, ZSCAN26, ZSCAN29, ZSCAN30, ZSCAN31, ZSCAN32, ZSCAN4, ZSCAN5A, ZSCAN5B, ZSCAN5C, ZSCAN5DP, ZSCAN9, ZXDA, ZXDB, ZXDC, ZZEF1, ZZZ3

Category: Transcription regulation